One subsystem of Ankrah2021 - Genome scale metabolic model of Drosophila gut microbe Acetobacter fabarum (BioModels MODEL2002040002), a genome-scale metabolic model of Acetobacter fabarum: 3 reactions and 7 genes.

1. Glutathione oxidoreductase, EC 1.8.1.7
   Oxidized glutathione + H+ + NADPH <=> 2 Reduced glutathione + NADP+  (cytoplasm)
   Genes: HK20_05505

2. GTHRDH, EC 2.3.2.2
   Reduced glutathione + H2O => Cys-Gly + L-Glutamate  (cytoplasm)
   Genes: HK20_07135 or HK20_03400 or HK20_04830

3. Alanyl aminopeptidase (cys-gly), EC 3.4.11.18, 3.4.11.15
   Cys-Gly + H2O => L-Cysteine + Glycine  (cytoplasm)
   Genes: HK20_03395 or HK20_10080 or HK20_05385

Subsystem: Glutathione metabolism